# Tnfrsf25
Organism: Mus musculus

Receptors in cell-cell communication lists:
Tnfsf15 (Tumor necrosis factor ligand superfamily member 15): listed by Baccin 2020; most lists have ligand and receptor the other way round; membrane ligand; curators' verdict: not expressed